A compound

Properties:
* Formula: C5H11AsO2
* Exact mass: 177.9975
* Mol weight: 178.06

Name of this compound: Arsenobetaine
KEGG compound C19331

Cross-references:
* CAS: 64436-13-1
* PubChem: 124490003
* ChEBI: 82392
* KNApSAcK: C00033652
* PDB-CCD: 3Q7[PDBj]
